Ppif (MGI:MGI:2145814)
Organism: Mus musculus
Type: Gene Ontology causal activity model

Annotated activities:
- Ppif acts causally upstream of or within apoptotic mitochondrial changes (occurs in fibroblast) [PMID 18350175]
- Ppif acts causally upstream of or within response to oxidative stress [PMID 22726440]
- Ppif acts causally upstream of or within necroptotic process (occurs in fibroblast) [PMID 22726440]
- Ppif acts causally upstream of or within regulation of mitochondrial membrane permeability (occurs in fibroblast) [PMID 22726440]
- Ppif has protein binding; input Trp53 [PMID 22726440]
Other statements:
- Ppif (located in mitochondrion (part of brain)) [PMID 14651853]
- Ppif (located in mitochondrion (part of heart)) [PMID 14651853]
- Ppif (located in mitochondrion (part of liver)) [PMID 14651853]
- Ppif (located in mitochondrion (part of metanephros)) [PMID 14651853]
- Ppif (located in mitochondrion) [PMID 18614015]